KM_30575729_ULP2
GO-CAM causal activity model. Organism: Saccharomyces cerevisiae S288C.
Gene products: ULP2

Other statements:
- ULP2 (located in chromatin) [PMID 30575729]